Squalene + 2 Ferrocytochrome b5 + Oxygen + 2 H+ <=> (S)-2,3-Epoxysqualene + 2 Ferricytochrome b5 + H2O
KEGG reaction R12355

## Equation
Squalene + 2 Ferrocytochrome b5 + Oxygen + 2 H+ <=> (S)-2,3-Epoxysqualene + 2 Ferricytochrome b5 + H2O

## Compounds
H2O (C00001, H2O)
Oxygen (C00007, O2)
H+ (C00080, H)
Squalene (C00751, C30H50)
Ferricytochrome b5 (C00996)
Ferrocytochrome b5 (C00999)
(S)-2,3-Epoxysqualene (C01054, C30H50O)

## Substrate-product pairs
Squalene / (S)-2,3-Epoxysqualene (RC00201)

## Pathways
Steroid biosynthesis (map00100)
Metabolic pathways (map01100)
Biosynthesis of secondary metabolites (map01110)

## Enzymes
(EC 1.14.19.-)

## Orthologs
alternative squalene epoxidase (AltSQE, K23485)

## Comment
squalene,ferrocytochrome-b5:oxygen oxidoreductase
